Tyrosine-protein kinase Fyn without Mg (Tyrosine-protein kinase Fyn, FYN, UniProt P06241)

Organism: Homo sapiens
EC: 2.7.10.2

Function
Implicated in the control of cell growth. Plays a role in the regulation of intracellular calcium levels, with isoform 2 showing the greater ability to mobilize cytoplasmic calcium in comparison to isoform 1. Required in brain development and mature brain function with important roles in the regulation of axon growth, axon guidance, and neurite extension. Blocks axon outgrowth and attraction induced by NTN1 by phosphorylating its receptor DDC

Regulation
[T cell receptor:T-cell surface glycoprotein CD3] activates (+) Tyrosine-protein kinase Fyn without Mg
Tyrosine-protein kinase Fyn without Mg activates (+) Proto-oncogene vav